RHEA:77035: (2S)-heptan-2-amine + NAD(+) + H2O = heptan-2-one + NH4(+) + NADH + H(+)

Left side:
- (2S)-heptan-2-amine [(2S)-heptan-2-aminium]: CHEBI:195504; formula C7H18N, charge 1; SMILES CCCCC[C@H](C)[NH3+]
- NAD(+) [NAD(1−)]: CHEBI:57540; formula C21H26N7O14P2, charge -1; SMILES NC(=O)c1ccc[n+]([C@@H]2O[C@H](COP(=O)([O-])OP(=O)([O-])OC[C@H]3O[C@@H](n4cnc5c(N)ncnc54)[C@H](O)[C@@H]3O)[C@@H](O)[C@H]2O)c1
- H2O [water]: CHEBI:15377; formula H2O, charge 0; SMILES O
Right side:
- heptan-2-one: CHEBI:5672; formula C7H14O, charge 0; SMILES CCCCCC(C)=O
- NH4(+) [ammonium]: CHEBI:28938; formula H4N, charge 1; SMILES [NH4+]
- NADH [NADH(2−)]: CHEBI:57945; formula C21H27N7O14P2, charge -2; SMILES NC(=O)C1=CN([C@@H]2O[C@H](COP(=O)([O-])OP(=O)([O-])OC[C@H]3O[C@@H](n4cnc5c(N)ncnc54)[C@H](O)[C@@H]3O)[C@@H](O)[C@H]2O)C=CC1
- H(+) [hydron]: CHEBI:15378; formula H, charge 1; SMILES [H+]
Reaction SMILES (left to right): CCCCC[C@H](C)[NH3+].NC(=O)C1=CC=C[N+]([C@@H]2O[C@H](COP(=O)([O-])OP(=O)([O-])OC[C@H]3O[C@@H](N4C=NC5=C4N=CN=C5N)[C@H](O)[C@@H]3O)[C@@H](O)[C@H]2O)=C1.[H]O[H]>>CCCCCC(C)=O.[H][N+]([H])([H])[H].NC(=O)C1=CN([C@@H]2O[C@H](COP(=O)([O-])OP(=O)([O-])OC[C@H]3O[C@@H](N4C=NC5=C4N=CN=C5N)[C@H](O)[C@@H]3O)[C@@H](O)[C@H]2O)C=CC1.[H+]
Status: approved, chemically balanced.
Comment: Published in: Itoh, N., Yachi, C. and Kudome, T. Determining a novel NAD+-dependent amine dehydrogenase with a broad substrate range from Streptomyces virginiae IFO 12827: purification and characterization. Journal of Molecular Catalysis B: Enzymatic 10 (2000) 281–290. DOI:10.1016/S1381-1177(00)00111-9

Enzymes curated in Swiss-Prot (1 proteins, 1 organisms):
- Streptomyces virginiae (Streptomyces cinnamonensis): ADK75_29445, Amine dehydrogenase (A0A0L8M630; experimental)
